# L-allo-threonine:NADP+ 3-oxidoreductase (decarboxylating)
KEGG reaction R10852

[Equation]
L-Allothreonine + NADP+ <=> Aminoacetone + CO2 + NADPH + H+

[Compounds]
  NADPH (C00005, C21H30N7O17P3)
  NADP+ (C00006, C21H29N7O17P3)
  CO2 (C00011, CO2)
  H+ (C00080, H)
  Aminoacetone (C01888, C3H7NO)
  L-Allothreonine (C05519, C4H9NO3)

[Substrate-product pairs]
  NADPH / NADP+ (RC00001)
  Aminoacetone / L-Allothreonine (RC03288)

[Enzymes]
  3-hydroxy acid dehydrogenase (EC 1.1.1.381)

[Orthologs]
  3-hydroxy acid dehydrogenase / malonic semialdehyde reductase (ydfG, K16066): budding yeast ORA1; E. coli ydfG

[Comment]
  two-step reaction (see R10851+R03758)

[Cross-references]
  RHEA: 43527
